Target: ALDH3B2
Organism: Homo sapiens
Identifier: P48448
Protein name: Aldehyde dehydrogenase family 3 member B2

Regulation collected from pathway and interaction resources:
STAT6 (Signal transducer and activator of transcription 6) regulates transcription of ALDH3B2 [PAZAR; PMID 21828071]

Intercellular roles and location: intracellular